MNXR144860: phosphatidylinositol-3-phosphate 5-kinase, yeast-specfic

Reaction: 100 ATP + phosphatidyl-1D-myo-3-inositol, yeast-specific = 100 ADP + 1-Phosphatidyl-1D-myo-inositol 3,5-bisphosphate
Not balanced or not checked.
Compounds:
- ATP (MNXM3; chebi:30616), C10H12N5O13P3, charge -4, SMILES NC1=NC=NC2=C1N=CN2[C@@H]1O[C@H](COP(=O)([O-])OP(=O)([O-])OP(=O)([O-])[O-])[C@@H](O)[C@H]1O
- phosphatidyl-1D-myo-3-inositol, yeast-specific (MNXM91267; seedM:cpd15287)
- ADP (MNXM40333; chebi:456216), C10H12N5O10P2, charge -3, SMILES NC1=NC=NC2=C1N=CN2[C@@H]1O[C@H](COP(=O)([O-])OP(=O)([O-])[O-])[C@@H](O)[C@H]1O
- 1-Phosphatidyl-1D-myo-inositol 3,5-bisphosphate (MNXM731564; seedM:cpd13384), C11H14O19P3*2, charge -5, SMILES [*]C(=O)OC[C@H](COP(=O)([O-])O[C@@H]1[C@H](O)[C@H](OP(=O)([O-])[O-])[C@@H](O)[C@H](OP(=O)([O-])[O-])[C@H]1O)OC([*])=O

The same reaction in each source database:
- ModelSEED rxn13379 (phosphatidylinositol-3-phosphate 5-kinase, yeast-specfic; PI3P5K_SC): ATP + 0.01 phosphatidyl-1D-myo-3-inositol, yeast-specific = ADP + 0.01 1-Phosphatidyl-1D-myo-inositol 3,5-bisphosphate
